4-amino-2-methyl-5-diphosphomethylpyrimidine biosynthesis I

Organism: Escherichia coli K-12 MG1655
Source: EcoCyc 27.1

Identifier: PWY-6890
Synonyms: HMP-PP biosynthesis
Pathway class: 4-amino-2-methyl-5-diphosphomethylpyrimidine biosynthesis
Part of: superpathway of thiamine diphosphate biosynthesis I
Linked pathways: 4-amino-2-methyl-5-(diphosphomethyl)pyrimidine -> thiamine diphosphate biosynthesis I (E. coli); 5-amino-1-(5-phospho-β-D-ribosyl)imidazole -> 5-Aminoimidazole Ribonucleotide Biosynthesis

Steps:
1. S-adenosyl-L-methionine + 5-amino-1-(5-phospho-β-D-ribosyl)imidazole => 4-amino-2-methyl-5-(phosphooxymethyl)pyrimidine + 5'-deoxyadenosine + L-methionine + formate + carbon monoxide + 3 H+ (EC 4.1.99.17; PYRIMSYN1-RXN)
   enzyme: phosphomethylpyrimidine synthase, encoded by thiC (b3994); cofactors: S-adenosyl-L-methionine, NAD(P)H, NADPH, NADH; evidence: experimental, PMID 15326535
2. 4-amino-2-methyl-5-(phosphooxymethyl)pyrimidine + ATP => 4-amino-2-methyl-5-(diphosphomethyl)pyrimidine + ADP (EC 2.7.4.7; PYRIMSYN3-RXN)
   enzyme: phosphomethylpyrimidine kinase, encoded by thiD (b2103); Km 4-amino-2-methyl-5-(phosphooxymethyl)pyrimidine 23.3 µM, ATP 193 µM; kcat ATP 0.07 /s; evidence: experimental, PMID 10075431

Genes (2): thiC, thiD
